Axonal mRNA localization and local protein synthesis in nervous system assembly, maintenance and repair
Axonal mRNA localization and local protein synthesis in nervous system assembly, maintenance and repair. Hosung Jung, et al. Nat Rev Neurosci. ;13(5):308-324. PMC3682205, F3

Cues that induce and inhibit protein synthesis antagonistically regulate the activity of mammalian target of rapamycin (mTOR), which regulates cap-dependent mRNA translation by phosphorylating its two major targets: eukaryotic translation initiation factor 4E (eIF4E)-binding protein 1 (4E-BP1) and ribosomal protein S6 kinase (S6K). Protein synthesis-inducing cues, such as netrin 1 or brain-derived neurotrophic factor (BDNF), may increase mTOR activity through the AKT–mTOR pathway by activating phosphoinositide 3-kinase (PI3K) or by promoting ubiquitin–proteasome system (UPS)-mediated degradation of phosphatase and tensin homologue (PTEN), or through the mitogen-activated protein kinase (MAPK)–mTOR pathway by activating MAPK extracellular signal-regulated kinase 1 and 2 (ERK1/2), that inhibits the mTOR negative regulators tuberous sclerosis protein 1 (TSC1) and TSC2. Some cues, such as ephrin A, can inhibit protein synthesis by inhibiting ERK1/2 leading to TSC1/2 activation and mTOR inhibition. Spatiotemporal summation of cue-induced signals converging on mTOR might lead to asymmetric translational activity. DCC, deleted in colorectal carcinoma (netrin 1 receptor); PDK1, 3-phosphoinositide-dependent protein kinase 1; PIP2, phosphatidylinositol-4,5-bisphosphate (also known as PtdIns(4,5)P2); PIP3, phosphatidylinositol-3,4,5-triphosphate (also known as PtdIns(3,4,5)P3).

Automatic matches of the figure's words to Homo sapiens gene names (unchecked): PTEN, PDK1, NEDD4, TSC2, TSC1, RHEB, MTOR
Automatic matches of the figure's words to Mus musculus gene names (unchecked): Pten, Pdk1, Nedd4, Tsc2, Tsc1, Rheb, Mtor
